Organism: Homo sapiens
Source: Phospho.ELM

Substrates and sites (1):
- STK38L (serine/threonine kinase 38 like): S282 WKKNRRQLAYSTVGTPDYIAP; PMID 16314523, 15037617

Kinase or kinase group: NDR2 (serine/threonine kinase 38 like)
